Pathway figure: MiR-1343 targeted RAF1 and LINC01559 positively regulated RAF1 via miR-1343-3p
Paper: Long noncoding RNA LINC01559 promotes pancreatic cancer progression by acting as a competing endogenous RNA of miR-1343-3p to upregulate RAF1 expression. Xiao Chen, et al. Aging (Albany NY). 2020 Jul 31;12(14):14452-14466. PMC7425501, F5
Candidate Homo sapiens genes, from OCR of the figure and alias matching: RAF1, MAPK3, MAPK1

Caption: MiR-1343 targeted RAF1 and LINC01559 positively regulated RAF1 via miR-1343-3p. (A) The prediction binding site of miR-1343-3p in RAF1 3’UTR. (B) Luciferase assay was applied to investigate the direct interaction between RAF1 and miR-1343-3p. (C) The RAF1 mRNA expression in miR-1343-3p mimic and miR-1343-3p inhibitor groups. (D) The RAF1 mRNA expression in shCtrl and shlinc01559 groups. (E) The RAF1 protein expression in shCtrl and shlinc01559 groups. (F) The relative expression of RAF1 in nude mouse tumors. (G) The RAF1 mRNA expression after transfecting RAF1 vector or siRNA in PC cells. (H–J) Functional rescue experiments was performed to verify the effect of RAF1 vector on migration and proliferation in shlinc01559 group. (J) Western blotting showing the expression change of proteins involved in the ERK signaling pathway.
